Organism: Drosophila melanogaster
Source: DroID transcription factor to gene interactions

Targets from modENCODE-24-JAN-11 (224):
ago, alphaCOP, Amun, APP-BP1, Arglu1, asRNA:CR42254, Bacc, barr, Bdp1, BEAF-32, bic, bin3, Br140, Brms1, Cchl, Ccs, Cdk12, CDK2AP1, ced-6, CG11309, CG12268, CG12321, CG12643, CG12730, CG13004,
CG13016, CG13018, CG13116, CG13117, CG13850, CG13894, CG13919, CG15027, CG15387, CG15628, CG15701, CG15706, CG17121, CG17233, CG17260, CG17574, CG17834, CG1785, CG2004, CG2698, CG2991, CG3165, CG31855, CG32022, CG32767,
CG33116, CG34126, CG3587, CG3842, CG3857, CG3961, CG42240, CG42364, CG42365, CG42553, CG42554, CG44774, CG4586, CG4619, CG4645, CG5611, CG5853, CG6276, CG6511, CG6565, CG6891, CG6951, CG7006, CG7029, CG7369,
CG7379, CG7550, CG7564, CG7632, CG7685, CG7849, CG8067, CG8187, CG8360, CG8372, CG8777, CG8892, CG9641, CG9663, chas, Ciao1, ckn, Clc, cold, Cox17, crol, Ctf4, Ctu1, Dbct, dbo,
DCP2, Ddx1, deltaCOP, Dfd, Dic1, didum, disp, dpa, Drat, drm, dsx, E2f2, ear, east, EcR, ECSIT, Elp6, Elys, ENGase, Ent2, FBgn0031464, FBgn0033059, FBgn0036546, FBgn0051713, FBgn0261548,
for, fru, gammaTub23C, Gpdh1, grn, grp, H15, Hat1, HEATR2, hiw, hpo, HPS1, Hrd3, Incenp, Inx2, Ipk2, Irbp18, kappaTry, Klp10A, l(2)k01209, l(3)04053, l(3)07882, l(3)neo38, lilli, lok,
Lon, lqfR, mAcon1, MED17, MED6, mid, mlt, Mnt, Mpp6, mRpL21, mRpL36, Mtl, Naa80, Nagk, Nct, ND-42, ND-B18, Nt5b, NTPase, numb, obst-A, oc, opa, Pax, pb,
pdgy, Pgk, Phs, Pi3K21B, PIG-A, PIG-F, pippin, Poxm, prtp, PTPMT1, qsm, Rab8, Ranbp21, Reph, rept, RhoGEF2, Rich, Rpn5, Rrp1, RyR, SAK, salm, sau, scny, sea,
SerRS, Setd3, SF1, Sf3b3, shn, sle, SoxN, spdi, SrpRbeta, Ssb-c31a, Su(var)205, trh, Trmt6, ttv, tup, tws, U4-U6-60K, unc-5, Vha36-1, VhaM9.7-c, Vps50, Wdr37, wit, Xrp1

Transcription factor: brm (brahma)
